Type: protein
Organism: Homo sapiens

Targets:
[this protein] up-regulates the activity of MAP2K4 by phosphorylation at Ser257. PMID 25594179
[this protein] up-regulates the activity of MAP2K7 by phosphorylation. PMID 28111074
[this protein] up-regulates MYL12B by phosphorylation at Thr19. PMID 11781833

Regulator: MAP3K12
Identifier: Q12852
Protein name: Mitogen-activated protein kinase kinase kinase 12